# SNARE complex (Stx1a, Snap25, Vamp2)

Organism: Rattus norvegicus
Source: CORUM
Cell line: brain
Purification: coimmunoprecipitation
Reference: PMID 15975093

SNARE (N-ethylmaleimide-sensitive factor attachment protein receptor) complexes are responsible for membrane fusion in the secretory pathway.

Subunits (3):
- Snap25 (synaptosome associated protein 25): Synaptosomal-associated protein 25
- Stx1a (syntaxin 1A): Syntaxin-1A
- Vamp2 (vesicle-associated membrane protein 2): Vesicle-associated membrane protein 2

Functions: vesicle fusion; synaptic vesicle transport; synaptic vesicle exocytosis
